MKNK2: innate immunity interactions
Curated in InnateDB. Organism: Homo sapiens.

- ELAVL1 interacts with MKNK2 (physical association; MKNK2 rna). anti bait coimmunoprecipitation, epithelial cell, cervical cancer cell line, PMID 19322201
- MKNK2 interacts with MAPK1 (physical association). anti tag coimmunoprecipitation, embryonic kidney cell line, PMID 12897141; affinity chromatography technology, PMID 12897141
- Phosphorylation of EIF4E by MKNK2 (phosphorylation reaction; MKNK2 as enzyme, EIF4E as enzyme target). protein kinase assay, embryonic kidney cell line, PMID 12897141